Enzyme: glycerol-3-phosphate oxidase
EC 1.1.3.21
Class: Oxidoreductases > Acting on the CH-OH group of donors > With oxygen as acceptor
Systematic name: sn-glycerol-3-phosphate:oxygen 2-oxidoreductase
Also called: glycerol phosphate oxidase; glycerol-1-phosphate oxidase; glycerol phosphate oxidase; L-alpha-glycerophosphate oxidase; alpha-glycerophosphate oxidase; L-alpha-glycerol-3-phosphate oxidase

## Reaction
* sn-glycerol 3-phosphate + O2 = glycerone phosphate + H2O2

## Reactions in KEGG
* sn-Glycerol 3-phosphate + Oxygen <=> Glycerone phosphate + Hydrogen peroxide (R00846)

## Substrates
* sn-glycerol 3-phosphate; O2

## Products
* glycerone phosphate; H2O2

## Pathways
* Glycerophospholipid metabolism (map00564)
* Metabolic pathways (map01100)
* Biosynthesis of secondary metabolites (map01110)

## Comment
* A flavoprotein (FAD).

## Orthologs
* glycerol-3-phosphate oxidase (glpD, K28477)
* alpha-glycerophosphate oxidase (glpO, K00105)

## History
* EC 1.1.3.21 created 1984

## References
* Gancedo C et al. Glycerol metabolism in yeasts. Pathways of utilization and production. Eur J Biochem 5:165-72 (1968) PMID:5667352
* Koditschek LK and Umbreit WW. Alpha-glycerophosphate oxidase in Streptococcus faecium F 24. J Bacteriol 98:1063-8 (1969) PMID:5788698
